Organism: Syntrophobacter fumaroxidans (strain DSM 10017 / MPOB)

Member: Thiazole synthase, gene thiG (Sfum_1821), UniProt A0LJA4, EC 2.8.1.10
  [ThiS sulfur-carrier protein]-C-terminal-Gly-aminoethanethioate + 2-iminoacetate + 1-deoxy-D-xylulose 5-phosphate = [ThiS sulfur-carrier protein]-C-terminal Gly-Gly + 2-[(2R,5Z)-2-carboxy-4-methylthiazol-5(2H)-ylidene]ethyl phosphate + 2 H2O + H(+) [RHEA:26297]
  Location: Cytoplasm
  Function: Catalyzes the rearrangement of 1-deoxy-D-xylulose 5-phosphate (DXP) to produce the thiazole phosphate moiety of thiamine. Sulfur is provided by the thiocarboxylate moiety of the carrier protein ThiS. In vitro, sulfur can be provided by H(2)S.
  Evidence for the pathway: by sequence model

Sub-pathway: 4-methyl-5-(2-phosphoethyl)-thiazole from 5-(2-hydroxyethyl)-4-methylthiazole
Step 1 of 1: Hydroxyethylthiazole kinase, gene thiM (Sfum_3507), UniProt A0LP26, EC 2.7.1.50
  5-(2-hydroxyethyl)-4-methylthiazole + ATP = 4-methyl-5-(2-phosphooxyethyl)-thiazole + ADP + H(+) [RHEA:24212]
  Cofactors: Mg(2+)
  Evidence for the pathway: by sequence model

Pathway: thiamine diphosphate biosynthesis (cofactor biosynthesis) in Syntrophobacter fumaroxidans (strain DSM 10017 / MPOB).
